Equation: N(5)-phenyl-L-glutamine + H2O = aniline + L-glutamate + H(+)
Left side:
- N(5)-phenyl-L-glutamine [N5-phenyl-L-glutamine zwitterion]: CHEBI:78375; formula C11H14N2O3, charge 0; SMILES [NH3+][C@@H](CCC(=O)Nc1ccccc1)C(=O)[O-]
- H2O [water]: CHEBI:15377; formula H2O, charge 0; SMILES O
Right side:
- aniline: CHEBI:17296; formula C6H7N, charge 0; SMILES Nc1ccccc1
- L-glutamate [L-glutamate(1−)]: CHEBI:29985; formula C5H8NO4, charge -1; SMILES [NH3+][C@@H](CCC(=O)[O-])C(=O)[O-]
- H(+) [hydron]: CHEBI:15378; formula H, charge 1; SMILES [H+]
Reaction SMILES (left to right): [NH3+][C@@H](CCC(=O)NC1=CC=CC=C1)C(=O)[O-].[H]O[H]>>NC1=CC=CC=C1.[NH3+][C@@H](CCC(=O)[O-])C(=O)[O-].[H+]
Status: approved, chemically balanced.

Enzymes curated in Swiss-Prot (1 proteins, 1 organisms):
- Acinetobacter sp: atdA2 (Q44250; experimental; PMID:23893114)

Literature: PMID:23893114

Enzyme classification: EC 3.5.1.123, gamma-glutamylanilide hydrolase
Gene Ontology function: GO:0102572 N-glutamylanilide hydrolase activity
Cross-references: MetaCyc RXN-15251; KEGG R11561
Rhea entry RHEA:50684.
